Caption: Hedgehog signaling pathway overview; target gene expression is initiated by hedgehog ligand binding to patch.
Paper: Updates on Psoriasis and Cutaneous Oncology. Neal Bhatia, et al. J Clin Aesthet Dermatol. 2014 Jul;7(7 Suppl SC2S5-S22):S5-S22. PMC4204446, F8
Pathway figure: Hedgehog signaling pathway overview; target gene expression is initiated by hedgehog ligand binding to patch
